EC 2.4.1.255: protein O-GlcNAc transferase (BRENDA) (part 7 of 7)
Reaction: UDP-N-acetyl-alpha-D-glucosamine + [protein]-L-serine = UDP + [protein]-3-O-(N-acetyl-beta-D-glucosaminyl)-L-serine

KM (mM):
- 0.0005 UDP-GlcNAc; Homo sapiens [Lubas 2000]
- 0.0012 Nup 62 protein; Homo sapiens [Lubas 2000]
- 0.15 UDP-GlcNAc F752A mutant; Homo sapiens [Lazarus 2005]
- 0.29 UDP-GlcNAc D422A mutant; Homo sapiens [Lazarus 2005]
- 0.44 UDP-GlcNAc F776A mutant; Homo sapiens [Lazarus 2005]
- 0.8 UDP-GlcNAc mOGT wild type; Homo sapiens [Lazarus 2005]
- 1.9 UDP-GlcNAc Y434A mutant, approximately double the Km value of wild type; Homo sapiens [Lazarus 2005]

Organism:
- clone Lv4F; Homo sapiens [Lubas 2000]

pH Optimum:
- 7.4 assay at; Homo sapiens [Lubas 2000]

References:
[Lubas 2000] Lubas, W.A.; Hanover, J.A. Functional expression of O-linked GlcNAc transferase: domain structure and substrate specificity (2000), J. Biol. Chem., 275, 10983-10988.
[Lazarus 2005] Lazarus, B.D.; Roos, M.D.; Hanover, J.A. Mutational analysis of the catalytic domain of O-linked N-acetylglucosaminyl transferase (2005), J. Biol. Chem., 280, 35537-35544.